Hg2+ exchange in an organism that the file does not name
Subsystem of OptFlux repository model iAK692, a genome-scale metabolic model of an organism that the file does not name. It holds 2 reactions.

- Hg2+ [cytosol] ⇌ Hg2 [extra_organism]. Mercury (Hg+2) transport via diffusion (extracellular to periplasm), no gene assigned.
Boundary reactions, extra_organism, both ways: Hg2.